Pathway figure: Cellular response in bovine sperm after frozen-thawed
Paper: Proteomics and metabolomics analyses of mechanism underlying bovine sperm cryoinjury. Renzheng Zhang, et al. BMC Genomics. 2025;26(NA). PMC11755957, F8
Text mining of the figure suggests these Homo sapiens genes: NGF, CLU, GZMB, PARK7, PRDX6

Caption: Cellular response in bovine sperm after frozen-thawed. The frozen-thawed process decreases ATP generation by glycolysis and cAMP signalling pathways, which in turn impair progressive motility. The frozen-thawed process damages the antioxidant system to produce abundant ROS, inducing severe oxidative stress in the sperm to impair motility. In response to oxidative stress, autophagy is triggered for protection but eventually guides the sperm to step into apoptosis as cellular damage is severe
